Recon3D flux-consistent model: Fatty acid oxidation (part 4 of 8)
Organism: Homo sapiens
961 reactions and 90 genes.

364. Transport of 3-Hydroxyhexadecanoylcoa from Mitochondria into the Cytosol (HDECAACBP)
   3-Hydroxyhexadecanoyl Coenzyme A [mitochondrion] ⇌ 3-Hydroxyhexadecanoyl Coenzyme A [cytosol]
   Genes: DBI
   Evidence: PMID 20511713, 11859412, 16908521, 8001684
   Note: acyl coA binding protein is localized in cytosol, nucelus, golgi, E.R., mitochondrial inter memebrane space. In mitochondria its released when the integrity of the organelle is compromised. It has wide role in lipid metabolism, also acts as a coA transporter between different cellular compartments. can transport accumulated acyl coAs from cutosol into mitochondria for beta oxidation or into cytosol for either transport into other compartemnts or for elliciting signalling cascades.

365. Medium-Chain Acyl Coenzyme A Dehydrogenase (HMR_3121), EC 1.3.8.7, 1.3.8.8, 1.3.8.9, 1.3.99.-
   Flavin Adenine Dinucleotide Oxidized + Palmitoyl Coenzyme A (N-C16:0 Coenzyme A) → Flavin Adenine Dinucleotide Reduced + Trans-Hexadec-2-Enoyl Coenzyme A  (mitochondrion)
   Genes: ACADVL or ACADL or ACADM or ACAD9
   Evidence: PMID 13295225, 1540149

366. Beta Oxidation Fatty Acid (FAOXC204184m), EC 4.2.1.74
   Water + Nicotinamide Adenine Dinucleotide + Coenzyme A + Flavin Adenine Dinucleotide Oxidized + (8Z,11Z,14Z,17Z)-Eicosatetraenoyl Coenzyme A → Proton + Nicotinamide Adenine Dinucleotide - Reduced + Acetyl Coenzyme A + Flavin Adenine Dinucleotide Reduced + Stearidonoyl Coenzyme A  (mitochondrion)
   Genes: ACADS or ACADM
   Note: _1 rounds of beta ox c20:4 -> c18:4 4 step FAO lumped for 2 rounds  also includes EC 1.1.1.35, 1.1.1.211, 1.3.3.6, 4.2.1.17, 4.2.1.74 NJ

367. Enoyl Coenzyme A Hydratase (HMR_3427), EC 4.2.1.17, 1.1.1.35, 1.1.1.211, 1.3.8.7, 1.3.8.8, 1.3.8.9, 2.3.1.16
   9 Water + 9 Nicotinamide Adenine Dinucleotide + 9 Coenzyme A + 5 Flavin Adenine Dinucleotide Oxidized + (8Z,11Z,14Z,17Z)-Eicosatetraenoyl Coenzyme A → 9 Proton + 9 Nicotinamide Adenine Dinucleotide - Reduced + 10 Acetyl Coenzyme A + 5 Flavin Adenine Dinucleotide Reduced  (mitochondrion)
   Genes: ACAA1 or HSD17B10 or ACADVL or HADHA or ACADL or ACADM or ECHS1 or HADHB or HADH or ACAA2 or ACAD9

368. Beta Oxidation of Long Chain Fatty Acid (FAOXC11), EC 1.3.99.3
   Water + Nicotinamide Adenine Dinucleotide + Coenzyme A + 4,8 Dimethylnonanoyl Coenzyme A → Proton + Nicotinamide Adenine Dinucleotide - Reduced + Acetyl Coenzyme A + 2,6 Dimethylheptanoyl Coenzyme A  (mitochondrion)
   Genes: ACADM
   Evidence: PMID 9819701
   Note: TV Other enzymes: 1.3.3.6, 4.2.1.74, 4.2.1.17, 1.1.1.35, 1.1.1.211 1 round of beta ox of branched chain FA from peroxisome NJ

369. Medium-Chain Acyl Coenzyme A Dehydrogenase (HMR_3522), EC 1.3.8.7, 1.3.8.8
   Flavin Adenine Dinucleotide Oxidized + 4,8 Dimethylnonanoyl Coenzyme A → 2 Proton + Flavin Adenine Dinucleotide Reduced + 4(R),8-Dimethyl-Trans-2-Nonenoyl Coenzyme A  (mitochondrion)
   Genes: ACADL or ACADM
   Evidence: PMID 10407780, 9819701, 9469587

370. Enoyl Coenzyme A Hydratase (RE3192M), EC 4.2.1.17
   Water + 4(R),8-Dimethyl-Trans-2-Nonenoyl Coenzyme A ⇌ 3(S)-Hydroxy-4(R),8-Dimethyl-Nonanoyl Coenzyme A  (mitochondrion)
   Genes: ECHS1 or HADHA or EHHADH or HADHB
   Evidence: PMID 10407780, 9469587, 9819701

371. 3-Hydroxyacyl Coenzyme A Dehydrogenase (RE3177M), EC 1.1.1.35
   Nicotinamide Adenine Dinucleotide + 3(S)-Hydroxy-4(R),8-Dimethyl-Nonanoyl Coenzyme A ⇌ Proton + Nicotinamide Adenine Dinucleotide - Reduced + 3-Oxo-4(R),8-Dimethyl-Nonanoyl Coenzyme A  (mitochondrion)
   Genes: HADHA or HSD17B4 or EHHADH or HADH or HSD17B10 or HADHB
   Evidence: PMID 10407780, 9469587, 9819701

372. Beta Oxidation of Fatty Acid (FAOXC2031836m), EC 4.2.1.74
   Water + Nicotinamide Adenine Dinucleotide + Coenzyme A + Flavin Adenine Dinucleotide Oxidized + Dihomo-Gamma-Linolenyl Coenzyme A → Proton + Nicotinamide Adenine Dinucleotide - Reduced + Acetyl Coenzyme A + Flavin Adenine Dinucleotide Reduced + Gamma-Linolenoyl Coenzyme A  (mitochondrion)
   Genes: ACADS or ACADM
   Note: c20:3 -> c18:3 4 step FAO lumped also includes EC 1.1.1.35, 1.1.1.211, 1.3.3.6, 4.2.1.17, 4.2.1.74 NJ

373. Beta Oxidation of Fatty Acid (FAOXC2251836m), EC 4.2.1.74
   2 Water + 2 Nicotinamide Adenine Dinucleotide + 2 Coenzyme A + (4Z,7Z,10Z,13Z,16Z)-Docosapentaenoyl Coenzyme A → 2 Proton + 2 Nicotinamide Adenine Dinucleotide - Reduced + 2 Acetyl Coenzyme A + Gamma-Linolenoyl Coenzyme A  (mitochondrion)
   Genes: ACADM or ACADS
   Note: _2 rounds of beta-ox, plus a loss of 2 degrees of desatuartion, so no fad is oxidized peroxisomal (very long chain FA) c22:5,n-6 -> c18:3, n-6 - final '6' in abbreviation indicates omega6 FA 4 step FAO lumped for 2 rounds  also includes EC 1.1.1.35, 1.1.1.211, 1.3.3.6, 4.2.1.17, 4.2.1.74 NJ

374. Beta Oxidation of Long Chain Fatty Acid (FAOXC2252053m), EC 4.2.1.74
   Water + Oxygen + Nicotinamide Adenine Dinucleotide + Coenzyme A + (4Z,7Z,10Z,13Z,16Z)-Docosapentaenoyl Coenzyme A → Proton + Nicotinamide Adenine Dinucleotide - Reduced + Acetyl Coenzyme A + Hydrogen Peroxide + Eicosa-5,8,11,14,17-All-Cis-Pentaenoyl Coenzyme A  (mitochondrion)
   Genes: ACADS or ACADM
   Note: _1 round beta ox - c22:5,n-3 -> c20:5, n-3 - final '3' in abbreviation indicates omega3 FA 4 step FAO lumped for 2 rounds  also includes EC 1.1.1.35, 1.1.1.211, 1.3.3.6, 4.2.1.17, 4.2.1.74 NJ

375. Fatty Acid Beta Oxidation (C22:5->C22:6), Mitochondrial (FAOXC225C226m)
   Flavin Adenine Dinucleotide Oxidized + (4Z,7Z,10Z,13Z,16Z)-Docosapentaenoyl Coenzyme A → Flavin Adenine Dinucleotide Reduced + 2,4,7,10,13,16-Docosahexenoyl Coenzyme A  (mitochondrion)
   Genes: ACADVL
   Note: acyl coA dehydrogenase

376. Fatty Acid Beta Oxidation (C22:6->C22:5), Mitochondrial (FAOXC226C225m)
   Proton + Nicotinamide Adenine Dinucleotide Phosphate - Reduced + 2,4,7,10,13,16-Docosahexenoyl Coenzyme A → Nicotinamide Adenine Dinucleotide Phosphate + 3,7,10,13,16-Docosapentenoyl Coenzyme A  (mitochondrion)
   Genes: DECR1
   Evidence: PMID 7818482
   Note: 2,4-dienoyl coA reductase

377. Isomerization (C22:5), Mitochondrial (FAOXC225m)
   3,7,10,13,16-Docosapentenoyl Coenzyme A → 2,7,10,13,16-Docosapentenoyl Coenzyme A  (mitochondrion)
   Genes: ECI1
   Note: cis-delta3->trans-delta2 isomerase

378. Fatty Acid Beta Oxidation (C22:5->C20:4), Mitochondrial (FAOXC225C204m)
   Water + Nicotinamide Adenine Dinucleotide + Coenzyme A + 2,7,10,13,16-Docosapentenoyl Coenzyme A → Proton + Nicotinamide Adenine Dinucleotide - Reduced + Acetyl Coenzyme A + 5,8,11,14-Eicosatetraenoyl Coenzyme A  (mitochondrion)
   Genes: HADHA and HADHB
   Evidence: PMID 20195903, 20490924

379. Fatty Acid Beta Oxidation (C20:4->C18:4), Mitochondrial (FAOXC204C184m)
   Water + Nicotinamide Adenine Dinucleotide + Coenzyme A + Flavin Adenine Dinucleotide Oxidized + 5,8,11,14-Eicosatetraenoyl Coenzyme A → Proton + Nicotinamide Adenine Dinucleotide - Reduced + Acetyl Coenzyme A + Flavin Adenine Dinucleotide Reduced + 3,6,9,12-Octadecatetraenoyl Coenzyme A  (mitochondrion)
   Genes: ACADVL and HADHA and HADHB
   Evidence: PMID 20195903, 20490924

380. Isomerization of (C18:4), Mitochondrial (FAOXC184m)
   3,6,9,12-Octadecatetraenoyl Coenzyme A → 2,6,9,12-Octadecatetraenoyl Coenzyme A  (mitochondrion)
   Genes: ECI1
   Note: cis-delta3->trans-delta2 isomerase

381. Fatty Acid Beta Oxidation (C18:4->C16:3), Mitochondrial (FAOXC184C163m)
   Water + Nicotinamide Adenine Dinucleotide + Coenzyme A + 2,6,9,12-Octadecatetraenoyl Coenzyme A → Proton + Nicotinamide Adenine Dinucleotide - Reduced + Acetyl Coenzyme A + 4,7,10-Hexadecatrienoyl Coenzyme A  (mitochondrion)
   Genes: HADHA and HADHB
   Evidence: PMID 20195903, 20490924
   Note: beta oxidation

382. Enoyl Coenzyme A Hydratase (HMR_3422), EC 4.2.1.17, 1.1.1.35, 1.1.1.211, 1.3.8.7, 1.3.8.8, 1.3.8.9, 2.3.1.16
   10 Water + 10 Nicotinamide Adenine Dinucleotide + 10 Coenzyme A + 5 Flavin Adenine Dinucleotide Oxidized + (4Z,7Z,10Z,13Z,16Z)-Docosapentaenoyl Coenzyme A → 10 Proton + 10 Nicotinamide Adenine Dinucleotide - Reduced + 11 Acetyl Coenzyme A + 5 Flavin Adenine Dinucleotide Reduced  (mitochondrion)
   Genes: ACAA1 or HSD17B10 or ACADVL or HADHA or ACADL or ACADM or ECHS1 or HADHB or HADH or ACAA2 or ACAD9

383. Fatty Acid Beta Oxidation (C22:6->C22:7), Mitochondrial (FAOXC226C227m)
   Flavin Adenine Dinucleotide Oxidized + Cervonyl Coenzyme A → Flavin Adenine Dinucleotide Reduced + 2,4,7,10,13,16,19-Docosaheptenoyl Coenzyme A  (mitochondrion)
   Genes: ACADVL
   Note: acyl coA dehydrogenase

384. Fatty Acid Beta Oxidation (C22:7->C22:6), Mitochondrial (FAOXC227C226m)
   Proton + Nicotinamide Adenine Dinucleotide Phosphate - Reduced + 2,4,7,10,13,16,19-Docosaheptenoyl Coenzyme A → Nicotinamide Adenine Dinucleotide Phosphate + 3,7,10,13,16,19-Docosahexenoyl Coenzyme A  (mitochondrion)
   Genes: DECR1
   Evidence: PMID 7818482
   Note: 2,4-dienoyl coA reductase

385. Isomerization (C22:6), Mitochondrial (FAOXC226m)
   3,7,10,13,16,19-Docosahexenoyl Coenzyme A → 2,7,10,13,16,19-Docosahexenoyl Coenzyme A  (mitochondrion)
   Genes: ECI1
   Note: cis-delta3->trans-delta2 isomerase

386. Fatty Acid Beta Oxidation (C22:6->C20:5), Mitochondrial (FAOXC226C205m)
   Water + Nicotinamide Adenine Dinucleotide + Coenzyme A + 2,7,10,13,16,19-Docosahexenoyl Coenzyme A → Proton + Nicotinamide Adenine Dinucleotide - Reduced + Acetyl Coenzyme A + 5,8,11,14,17-Eicosapentenoyl Coenzyme A  (mitochondrion)
   Genes: ACADVL and HADHA and HADHB
   Evidence: PMID 20195903, 20490924
   Note: one cycle of beta oxidation

387. Fatty Acid Beta Oxidation (C20:5->C18:5), Mitochondrial (FAOXC205C185m)
   Water + Nicotinamide Adenine Dinucleotide + Coenzyme A + Flavin Adenine Dinucleotide Oxidized + 5,8,11,14,17-Eicosapentenoyl Coenzyme A → Proton + Nicotinamide Adenine Dinucleotide - Reduced + Acetyl Coenzyme A + Flavin Adenine Dinucleotide Reduced + 3,6,9,12,15-Octadecapentenoyl Coenzyme A  (mitochondrion)
   Genes: ACADVL and HADHA and HADHB
   Evidence: PMID 20195903, 20490924
   Note: one cycle of beta oxidation

388. Isomerization (C18:5), Mitochondrial (FAOXC185m)
   3,6,9,12,15-Octadecapentenoyl Coenzyme A → 2,6,9,12,15-Octadecapentenoyl Coenzyme A  (mitochondrion)
   Genes: ECI1
   Note: cis-delta3->trans-delta2 isomerase

389. Fatty Acid Beta Oxidation (C18:5->C16:4), Mitochondrial (FAOXC185C164m)
   Water + Nicotinamide Adenine Dinucleotide + Coenzyme A + 2,6,9,12,15-Octadecapentenoyl Coenzyme A → Proton + Nicotinamide Adenine Dinucleotide - Reduced + Acetyl Coenzyme A + 4,7,10,13-Hexadecatetraenoyl Coenzyme A  (mitochondrion)
   Genes: ACADVL and HADHA and HADHB
   Evidence: PMID 20195903, 20490924

390. Hydrolysis of 5, 8, 11, 14, 17-Eicosapentenoylcoa to 5, 8, 11, 14, 17-Eicosapentenoic Acid (5EIPENCm), EC 3.1.2.2
   Water + 5,8,11,14,17-Eicosapentenoyl Coenzyme A → Proton + Coenzyme A + 5,8,11,14,17-Eicosapentenoic Acid  (mitochondrion)
   Genes: ACOT2 or ACOT7 or ACOT8 or ACOT13
   Evidence: PMID 11755680
   Note: Acyl-CoA thioesterases are a group of enzymes that catalyze the hydrolysis of acyl-CoAs to the free fatty acid and coenzyme A (CoASH), providing the potential to regulate intracellular levels of acyl-CoAs, free fatty acids and CoASH. These enzymes are localized in almost all cellular compartments such as endoplasmic reticulum, cytosol, mitochondrial and peroxisomes. Acyl-CoA thioesterases are highly regulated by peroxisome proliferator-activated receptors (PPARs), and other nutritional factors, which has led to the conclusion that they are involved in lipid metabolism. Cellular locations of th

391. Beta Oxidation Fatty Acid (FAOXC1811603m), EC 4.2.1.74
   5 Water + 5 Nicotinamide Adenine Dinucleotide + 5 Coenzyme A + 4 Flavin Adenine Dinucleotide Oxidized + Octadecenoyl Coenzyme A (N-C18:1 Coenzyme A) → 5 Proton + 5 Nicotinamide Adenine Dinucleotide - Reduced + 5 Acetyl Coenzyme A + 4 Flavin Adenine Dinucleotide Reduced + Octanoyl Coenzyme A (N-C8:0 Coenzyme A)  (mitochondrion)
   Genes: ACADM or ACADS
   Note: _5 rounds of beta ox, 1 loss of degree of unsat -> 4 fad oxidized c18:1 -> c8:0 4 step FAO lumped for 2 rounds  also includes EC 1.1.1.35, 1.1.1.211, 1.3.3.6, 4.2.1.17, 4.2.1.74 NJ

392. Long-Chain-Acyl Coenzyme A Dehydrogenase (r1472), EC 2.3.1.86
   Flavin Adenine Dinucleotide Oxidized + Octadecenoyl Coenzyme A (N-C18:1 Coenzyme A) → Flavin Adenine Dinucleotide Reduced + Trans,Cis-Octadeca-2,9-Dienoyl Coenzyme A  (mitochondrion)
   Genes: ACADL

393. Long-Chain-Acyl Coenzyme A Dehydrogenase (r1474), EC 2.3.1.86
   Water + Trans,Cis-Octadeca-2,9-Dienoyl Coenzyme A → (S)-3-Hydroxyoleyleoyl Coenzyme A  (mitochondrion)
   Genes: HADHA and EHHADH and ECHS1

394. Long-Chain-Acyl Coenzyme A Dehydrogenase (r1477), EC 2.3.1.86
   Nicotinamide Adenine Dinucleotide + (S)-3-Hydroxyoleyleoyl Coenzyme A → Proton + Nicotinamide Adenine Dinucleotide - Reduced + 3-Oxooleoyl Coenzyme A  (mitochondrion)
   Genes: (HSD17B10 and EHHADH and HSD17B4) or (HADH and EHHADH and HSD17B4)

395. Long-Chain-Acyl Coenzyme A Dehydrogenase (r1481), EC 2.3.1.86
   Coenzyme A + 3-Oxooleoyl Coenzyme A → Acetyl Coenzyme A + Palmitoleyl Coenzyme A  (mitochondrion)
   Genes: (ACAA2 and HADHB) or (HADHB and ACAA1)

396. Acetyl Coenzyme A C-Acyltransferase (HMR_3229), EC 2.3.1.16, 1.1.1.211
   Coenzyme A + 3-Oxooleoyl Coenzyme A → Acetyl Coenzyme A + 7Z-Hexadecenoyl Coenzyme A  (mitochondrion)
   Genes: HADHA or HADHB or ACAA2

397. Medium-Chain Acyl Coenzyme A Dehydrogenase (HMR_3230), EC 1.3.8.7, 1.3.8.8, 1.3.8.9, 1.3.99.-
   Flavin Adenine Dinucleotide Oxidized + 7Z-Hexadecenoyl Coenzyme A → Flavin Adenine Dinucleotide Reduced + Trans,Cis-Hexadeca-2,7-Dienoyl Coenzyme A  (mitochondrion)
   Genes: ACADVL or ACADL or ACADM or ACAD9
   Evidence: PMID 1047780, 8973539, 11135616

398. Enoyl Coenzyme A Hydratase (HMR_3231), EC 4.2.1.17
   Water + Trans,Cis-Hexadeca-2,7-Dienoyl Coenzyme A → (S)-3-Hydroxy-7-Hexadecenoyl Coenzyme A  (mitochondrion)
   Genes: HADHA or ECHS1
   Evidence: PMID 9920399, 10407780, 9568246, 7923814

399. 3-Hydroxyacyl Coenzyme A Dehydrogenase (HMR_3232), EC 1.1.1.35, 1.1.1.211
   Nicotinamide Adenine Dinucleotide + (S)-3-Hydroxy-7-Hexadecenoyl Coenzyme A → Proton + Nicotinamide Adenine Dinucleotide - Reduced + 3-Oxo-7-Hexadecenoyl Coenzyme A  (mitochondrion)
   Genes: HSD17B10 or HADHA or HADH
   Evidence: PMID 7923814, 8319713, 11427448, 9920399

400. Acetyl Coenzyme A C-Acyltransferase (HMR_3233), EC 2.3.1.16, 1.1.1.211
   Coenzyme A + 3-Oxo-7-Hexadecenoyl Coenzyme A → Acetyl Coenzyme A + 5Z-Tetradecenoyl Coenzyme A  (mitochondrion)
   Genes: HADHA or HADHB or ACAA2
   Evidence: PMID 7923814, 9920399, 9568246

401. Medium-Chain Acyl Coenzyme A Dehydrogenase (HMR_3234), EC 1.3.8.7, 1.3.8.8, 1.3.8.9, 1.3.99.-
   Flavin Adenine Dinucleotide Oxidized + 5Z-Tetradecenoyl Coenzyme A → Flavin Adenine Dinucleotide Reduced + Trans,Cis-Myristo-2,5-Dienoyl Coenzyme A  (mitochondrion)
   Genes: ACADVL or ACADL or ACADM or ACAD9
   Evidence: PMID 1047780, 8973539, 11135616

402. Enoyl Coenzyme A Hydratase (HMR_3235), EC 4.2.1.17
   Water + Trans,Cis-Myristo-2,5-Dienoyl Coenzyme A → Cis-(3S)-Hydroxytetradec-5-Enoyl Coenzyme A  (mitochondrion)
   Genes: HADHA or ECHS1
   Evidence: PMID 9568246, 7923814, 9920399, 10407780

403. 3-Hydroxyacyl Coenzyme A Dehydrogenase (HMR_3236), EC 1.1.1.35, 1.1.1.211
   Nicotinamide Adenine Dinucleotide + Cis-(3S)-Hydroxytetradec-5-Enoyl Coenzyme A → Proton + Nicotinamide Adenine Dinucleotide - Reduced + 3-Oxomyrist-5-Enoyl Coenzyme A  (mitochondrion)
   Genes: HSD17B10 or HADHA or HADH
   Evidence: PMID 8319713, 11427448, 9920399, 7923814

404. Acetyl Coenzyme A C-Acyltransferase (HMR_3237), EC 2.3.1.16, 1.1.1.211
   Coenzyme A + 3-Oxomyrist-5-Enoyl Coenzyme A → Acetyl Coenzyme A + Cis-Dodec-3-Enoyl Coenzyme A  (mitochondrion)
   Genes: HADHA or HADHB or ACAA2
   Evidence: PMID 9920399, 9568246, 7923814

405. Beta Oxidation of Long Chain Fatty Acid (FAOXC180), EC 1.3.99.3
   Water + Nicotinamide Adenine Dinucleotide + Coenzyme A + Flavin Adenine Dinucleotide Oxidized + Stearoyl Coenzyme A (N-C18:0 Coenzyme A) → Proton + Nicotinamide Adenine Dinucleotide - Reduced + Acetyl Coenzyme A + Flavin Adenine Dinucleotide Reduced + Palmitoyl Coenzyme A (N-C16:0 Coenzyme A)  (mitochondrion)
   Genes: ACADM or ACADM or ACADS or ACADS
   Evidence: PMID 2565344, 3035565
   Note: TV Other enzymes: 1.3.3.6, 4.2.1.74, 4.2.1.17, 1.1.1.35, 1.1.1.211

406. Fatty Acid Beta Oxidation (C18->C18Oh), Mitochondrial (FAOXC18C18OHm)
   Water + Flavin Adenine Dinucleotide Oxidized + Stearoyl Coenzyme A (N-C18:0 Coenzyme A) → Flavin Adenine Dinucleotide Reduced + (S)-3-Hydroxyoctadecanoyl Coenzyme A  (mitochondrion)
   Genes: ACADVL and HADHA
   Evidence: PMID 11751554

407. Transport of (S)-3-Hydroxyoctadecanoyl Coenzyme A from Mitochondria into the Cytosol (HOCDACBP)
   (S)-3-Hydroxyoctadecanoyl Coenzyme A [mitochondrion] ⇌ (S)-3-Hydroxyoctadecanoyl Coenzyme A [cytosol]
   Genes: DBI
   Evidence: PMID 20511713, 11859412, 16908521, 8001684
   Note: acyl coA binding protein is localized in cytosol, nucelus, golgi, E.R., mitochondrial inter memebrane space. In mitochondria its released when the integrity of the organelle is compromised. It has wide role in lipid metabolism, also acts as a coA transporter between different cellular compartments. can transport accumulated acyl coAs from cutosol into mitochondria for beta oxidation or into cytosol for either transport into other compartemnts or for elliciting signalling cascades.

408. Medium-Chain Acyl Coenzyme A Dehydrogenase (HMR_3115), EC 1.3.8.7, 1.3.8.8, 1.3.8.9, 1.3.99.-
   Flavin Adenine Dinucleotide Oxidized + Stearoyl Coenzyme A (N-C18:0 Coenzyme A) → Flavin Adenine Dinucleotide Reduced + (2E)-Octadecenoyl Coenzyme A  (mitochondrion)
   Genes: ACADVL or ACADL or ACADM or ACAD9

409. Medium-Chain Acyl Coenzyme A Dehydrogenase (HMR_3111), EC 1.3.8.7, 1.3.8.8, 1.3.8.9, 1.3.99.-
   Flavin Adenine Dinucleotide Oxidized + Arachidoyl Coenzyme A → Flavin Adenine Dinucleotide Reduced + (2E)-Eicosenoyl Coenzyme A  (mitochondrion)
   Genes: ACADVL or ACADL or ACADM or ACAD9

410. Enoyl Coenzyme A Hydratase (HMR_3112), EC 4.2.1.17
   Water + (2E)-Eicosenoyl Coenzyme A → 3-Hydroxyeicosanoyl Coenzyme A  (mitochondrion)
   Genes: HADHA or ECHS1

411. 3-Hydroxyacyl Coenzyme A Dehydrogenase (HMR_3113), EC 1.1.1.35, 1.1.1.211
   Nicotinamide Adenine Dinucleotide + 3-Hydroxyeicosanoyl Coenzyme A → Proton + Nicotinamide Adenine Dinucleotide - Reduced + 3-Oxoeicosanoyl Coenzyme A  (mitochondrion)
   Genes: HSD17B10 or HADHA or HADH

412. Acetyl Coenzyme A C-Acyltransferase (HMR_3114), EC 2.3.1.16, 1.1.1.211
   Coenzyme A + 3-Oxoeicosanoyl Coenzyme A → Acetyl Coenzyme A + Stearoyl Coenzyme A (N-C18:0 Coenzyme A)  (mitochondrion)
   Genes: HADHA or HADHB or ACAA2

413. Enoyl Coenzyme A Hydratase (HMR_3421), EC 4.2.1.17, 1.1.1.35, 1.1.1.211, 1.3.8.7, 1.3.8.8, 1.3.8.9, 2.3.1.16
   10 Water + 10 Nicotinamide Adenine Dinucleotide + 10 Coenzyme A + 6 Flavin Adenine Dinucleotide Oxidized + Adrenoyl Coenzyme A → 10 Proton + 10 Nicotinamide Adenine Dinucleotide - Reduced + 11 Acetyl Coenzyme A + 6 Flavin Adenine Dinucleotide Reduced  (mitochondrion)
   Genes: ACAA1 or HSD17B10 or ACADVL or HADHA or ACADL or ACADM or ECHS1 or HADHB or HADH or ACAA2 or ACAD9

414. Transport of 2, 6 Dimethylheptanoyl Carnitine, Mitochondrial (DMHPTCRNt)
   2,6 Dimethylheptanoyl Carnitine [cytosol] ⇌ 2,6 Dimethylheptanoyl Carnitine [mitochondrion]
   Note: dmhptcoa is 'special' because its biochemical fat isn't known NJ

415. C180 Fatty Acid Activation (FACOAL180i), EC 6.2.1.3
   Adenosine Triphosphate + Coenzyme A + Octadecanoate (N-C18:0) → Adenosine Monophosphate + Diphosphate + Stearoyl Coenzyme A (N-C18:0 Coenzyme A)  (cytosol)
   Genes: ACSL3 or ACSL5 or ACSL3 or ACSL1
   Note: TV catalyzed by acyl-CoA synthetases

416. C181 Fatty Acid Activation (FACOAL181i), EC 6.2.1.3
   Adenosine Triphosphate + Coenzyme A + Octadecenoate (N-C18:1) → Adenosine Monophosphate + Diphosphate + Octadecenoyl Coenzyme A (N-C18:1 Coenzyme A)  (cytosol)
   Genes: ACSL1 or ACSL3 or ACSL3 or ACSL4 or ACSBG2
   Note: TV catalyzed by acyl-CoA synthetases

417. Fatty-Acid- Coenzyme A Ligase (FACOAL200), EC 6.2.1.3
   Adenosine Triphosphate + Coenzyme A + Arachidic Acid → Adenosine Monophosphate + Diphosphate + Arachidoyl Coenzyme A  (cytosol)
   Genes: ACSL1
   Evidence: PMID 15292367

418. Fatty-Acid- Coenzyme A Ligase (FACOAL206), EC 6.2.1.3
   Adenosine Triphosphate + Coenzyme A + Phytanate → Adenosine Monophosphate + Diphosphate + Phytanoyl Coenzyme A  (cytosol)
   Genes: SLC27A2

419. Fatty-Acid- Coenzyme A Ligase (FACOAL240), EC 6.2.1.3
   Adenosine Triphosphate + Coenzyme A + Lignocerate → Adenosine Monophosphate + Diphosphate + Tetracosanoyl Coenzyme A  (cytosol)
   Genes: ACSL1
   Evidence: PMID 15292367

420. Fatty-Acid- Coenzyme A Ligase (FACOAL241), EC 6.2.1.3
   Adenosine Triphosphate + Coenzyme A + Nervonic Acid → Adenosine Monophosphate + Diphosphate + Cis-15-Tetracosenoyl Coenzyme A  (cytosol)
   Genes: ACSL1
   Evidence: PMID 15292367

421. Fatty-Acid- Coenzyme A Ligase (Butanoate), Mitochondrial (FACOAL40im), EC 6.2.1.2
   Coenzyme A + Adenosine Triphosphate + Butyrate → Adenosine Monophosphate + Diphosphate + Butanoyl Coenzyme A  (mitochondrion)
   Genes: ACSM1
   Evidence: PMID 11470804, 3297476
   Note: JLR changed EC from 6.2.1.3 (long chain fatty-acyl CoA ligase) to 6.2.1.2 (butyrate-CoA ligase) - NCD

422. Fatty-Acid- Coenzyme A Ligase (Octanoate) (FACOAL80i), EC 6.2.1.2
   Adenosine Triphosphate + Coenzyme A + Octanoate (N-C8:0) → Adenosine Monophosphate + Diphosphate + Octanoyl Coenzyme A (N-C8:0 Coenzyme A)  (cytosol)
   Genes: ACSL3 or ACSL3
   Note: JLR Also 6.2.1.3

423. Production of Octanoylcarnitine (C80CPT1)
   L-Carnitine + Octanoyl Coenzyme A (N-C8:0 Coenzyme A) ⇌ Coenzyme A + Octanoyl Carnitine  (cytosol)
   Genes: CPT1A or CPT1B or CPT1C
   Evidence: PMID 21083904, 20413428

424. Transport of Octanoyl Carnitine into the Extra Cellular Space (C8CRNe)
   Octanoyl Carnitine [cytosol] → Octanoyl Carnitine [extracellular space]
   Note: elevated in MCAD

425. Beta Oxidation of Long Chain Fatty Acid (FAOXC2442246x), EC 4.2.1.74
   Nicotinamide Adenine Dinucleotide + Coenzyme A + Oxygen + Water + (9Z,12Z,15Z,18Z)-Tetracosatetraenoyl Coenzyme A → Proton + Nicotinamide Adenine Dinucleotide - Reduced + Acetyl Coenzyme A + Hydrogen Peroxide + Adrenoyl Coenzyme A  (peroxisome)
   Genes: (ACOX1 and HSD17B4 and ACAA1) or (ACOX1 and ACAA1 and EHHADH) or (ACAA1 and ACOX1 and EHHADH) or (HSD17B4 and ACAA1 and ACOX1)
   Note: _1 round beta ox - - in peroxisome, no fad, 1ste set of beta-ox is by acyl-coa oxidase (passes electrons directly to o2 -> h2o2) peroxisomal (very long chain FA) c24:4,n-6 -> c22:4, n-6 - final '6' in abbreviation indicates omega6 FA 4 step FAO lumped for 2 rounds  also includes EC 1.1.1.35, 1.1.1.211, 1.3.3.6, 4.2.1.17, 4.2.1.74 NJ

426. Carnitine O-Acetyltransferase, Reverse Direction, Peroxisomal (CSNATp), EC 2.3.1.7
   Acetyl Coenzyme A + L-Carnitine ⇌ Coenzyme A + O-Acetylcarnitine  (peroxisome)
   Genes: CRAT
   Evidence: PMID 7829107

427. Acetyl Coenzyme A C-Acyltransferase (RE1531X), EC 2.3.1.16
   Coenzyme A + 3-Oxolinoleoyl Coenzyme A ⇌ Acetyl Coenzyme A + Cis,Cis-Palmito-7,10-Dienoyl Coenzyme A  (peroxisome)
   Genes: ACAA1
   Evidence: PMID 10407780, 7923814, 9568246, 9920399

428. RE1517X, EC 1.3.99.13
   Flavin Adenine Dinucleotide Oxidized + Cis,Cis-Palmito-7,10-Dienoyl Coenzyme A ⇌ Flavin Adenine Dinucleotide Reduced + Trans,Cis,Cis-2,7,10-Hexadecatrienoyl Coenzyme A  (peroxisome)
   Genes: ACOX1 or ACOX3
   Evidence: PMID 10407780, 11356167, 8973539

429. Enoyl Coenzyme A Hydratase (RE1522X), EC 4.2.1.17
   Water + Trans,Cis,Cis-2,7,10-Hexadecatrienoyl Coenzyme A ⇌ (3S)-3-Hydroxy-Cis,Cis-Palmito-7,10-Dienoyl Coenzyme A  (peroxisome)
   Genes: EHHADH
   Evidence: PMID 10407780, 7775433, 7923814, 9568246, 9920399

430. 3-Hydroxyacyl Coenzyme A Dehydrogenase (RE1525X), EC 1.1.1.35
   Nicotinamide Adenine Dinucleotide + (3S)-3-Hydroxy-Cis,Cis-Palmito-7,10-Dienoyl Coenzyme A ⇌ Proton + Nicotinamide Adenine Dinucleotide - Reduced + 3-Oxo-Cis,Cis-7,10-Hexadecadienoyl Coenzyme A  (peroxisome)
   Genes: HSD17B4 or EHHADH
   Evidence: PMID 10407780, 7775433

431. Acetyl Coenzyme A C-Acyltransferase (RE1532X), EC 2.3.1.16
   Coenzyme A + 3-Oxo-Cis,Cis-7,10-Hexadecadienoyl Coenzyme A ⇌ Acetyl Coenzyme A + Cis,Cis-Myristo-5,8-Dienoyl Coenzyme A  (peroxisome)
   Genes: ACAA1
   Evidence: PMID 10407780, 7775433, 7923814, 9568246, 9920399

432. RE1518X, EC 1.3.99.13
   Flavin Adenine Dinucleotide Oxidized + Cis,Cis-Myristo-5,8-Dienoyl Coenzyme A → Flavin Adenine Dinucleotide Reduced + Trans-2-Cis,Cis-5,8-Tetradecatrienoyl Coenzyme A  (peroxisome)
   Genes: ACOX1 or ACOX3
   Evidence: PMID 10407780, 11356167, 8973539

433. Enoyl Coenzyme A Hydratase (RE1521X), EC 4.2.1.17
   Water + Trans-2-Cis,Cis-5,8-Tetradecatrienoyl Coenzyme A ⇌ 3(S)-Hydroxy-5Z,8Z-Tetradecadienoyl Coenzyme A  (peroxisome)
   Genes: EHHADH
   Evidence: PMID 10407780, 7923814, 9568246, 9920399

434. 3-Hydroxyacyl Coenzyme A Dehydrogenase (RE1526X), EC 1.1.1.35
   Nicotinamide Adenine Dinucleotide + 3(S)-Hydroxy-5Z,8Z-Tetradecadienoyl Coenzyme A ⇌ Proton + Nicotinamide Adenine Dinucleotide - Reduced + 3-Oxo-Cis,Cis-5,8-Tetradecadienoyl Coenzyme A  (peroxisome)
   Genes: HSD17B4 or EHHADH
   Evidence: PMID 11451959

435. Acetyl Coenzyme A C-Acyltransferase (RE1533X), EC 2.3.1.16
   Coenzyme A + 3-Oxo-Cis,Cis-5,8-Tetradecadienoyl Coenzyme A ⇌ Acetyl Coenzyme A + Cis,Cis-3,6-Dodecadienoyl Coenzyme A  (peroxisome)
   Genes: ACAA1
   Evidence: PMID 10407780, 7923814, 9568246, 9920399

436. Dodecenoyl Coenzyme A Isomerase (RE1573X), EC 5.3.3.8
   Cis,Cis-3,6-Dodecadienoyl Coenzyme A ⇌ Trans,Cis-Lauro-2,6-Dienoyl Coenzyme A  (peroxisome)
   Genes: ECI2 or EHHADH
   Evidence: PMID 10407780

437. Enoyl Coenzyme A Hydratase (RE1520X), EC 4.2.1.17
   Water + Trans,Cis-Lauro-2,6-Dienoyl Coenzyme A ⇌ (3S)-3-Hydroxydodec-Cis-6-Enoyl Coenzyme A  (peroxisome)
   Genes: EHHADH
   Evidence: PMID 10407780, 7923814, 9568246, 9920399

438. RE1527X
   Nicotinamide Adenine Dinucleotide + (3S)-3-Hydroxydodec-Cis-6-Enoyl Coenzyme A ⇌ Proton + Nicotinamide Adenine Dinucleotide - Reduced + 3-Oxolaur-6-Cis-Enoyl Coenzyme A  (peroxisome)
   Genes: HSD17B4 or EHHADH

439. Acetyl Coenzyme A C-Acyltransferase (RE1534X), EC 2.3.1.16
   Coenzyme A + 3-Oxolaur-6-Cis-Enoyl Coenzyme A ⇌ Acetyl Coenzyme A + 4-Decenoyl Coenzyme A  (peroxisome)
   Genes: ACAA1
   Evidence: PMID 10407780, 7923814, 9568246, 9920399

440. Acetyl Coenzyme A C-Acyltransferase (RE2988X), EC 2.3.1.16
   Coenzyme A + 3-Oxo-Dihomo-Gama-Linolenoyl Coenzyme A ⇌ Acetyl Coenzyme A + Gamma-Linolenoyl Coenzyme A  (peroxisome)
   Genes: ACAA1
   Evidence: PMID 10407780, 7775433

441. Acetyl Coenzyme A C-Acyltransferase (RE2989X), EC 2.3.1.16
   Coenzyme A + 3-Oxo-6Z,9Z,12Z-Octadecatrienoyl Coenzyme A ⇌ Acetyl Coenzyme A + 4Z,7Z,10Z-Hexadecatrienoyl Coenzyme A  (peroxisome)
   Genes: ACAA1
   Evidence: PMID 10407780, 7775433

442. Acyl Coenzyme A Oxidase (RE2994X), EC 1.3.3.6
   Oxygen + 4Z,7Z,10Z-Hexadecatrienoyl Coenzyme A → Hydrogen Peroxide + 2E,4Z,7Z,10Z-Hexadecatetraenoyl Coenzyme A  (peroxisome)
   Genes: ACOX3 or ACOX2 or ACOX1
   Evidence: PMID 10407780, 7775433

443. 2,4-Dienoyl Coenzyme A Reductase (NADPH) (RE2993X), EC 1.3.1.34
   Proton + Nicotinamide Adenine Dinucleotide Phosphate - Reduced + 2E,4Z,7Z,10Z-Hexadecatetraenoyl Coenzyme A ⇌ Nicotinamide Adenine Dinucleotide Phosphate + 3Z,7Z,10Z-Hexadecatrienoyl Coenzyme A  (peroxisome)
   Genes: DECR2
   Evidence: PMID 10407780, 7775433

444. Dodecenoyl Coenzyme A Isomerase (RE2992X), EC 5.3.3.8
   3Z,7Z,10Z-Hexadecatrienoyl Coenzyme A ⇌ Trans,Cis,Cis-2,7,10-Hexadecatrienoyl Coenzyme A  (peroxisome)
   Genes: ECI2 or EHHADH
   Evidence: PMID 10407780, 7775433

445. Acetyl Coenzyme A C-Acyltransferase (RE3158X), EC 2.3.1.16
   2 Proton + Coenzyme A + 3-Oxo-All-Cis-6,9,12,15,18-Tetracosapentaenoyl Coenzyme A ⇌ Acetyl Coenzyme A + Adrenoyl Coenzyme A  (peroxisome)
   Genes: ACAA1
   Evidence: PMID 11734209

446. Choloyl Coenzyme A Hydrolase (HMR_3475), EC 3.1.2.27
   Acetyl Coenzyme A + Water → Proton + Coenzyme A + Acetate  (peroxisome)
   Genes: ACOT8
   Evidence: PMID 10092594, 16756494

447. Beta Oxidation of Long Chain Fatty Acid (FAOXC2242046x), EC 4.2.1.74
   Nicotinamide Adenine Dinucleotide + Coenzyme A + Oxygen + Water + Adrenoyl Coenzyme A → Proton + Nicotinamide Adenine Dinucleotide - Reduced + Acetyl Coenzyme A + Hydrogen Peroxide + Arachidonoyl Coenzyme A  (peroxisome)
   Genes: (HSD17B4 and ACAA1 and ACOX1) or (ACOX1 and ACAA1 and EHHADH) or (ACAA1 and ACOX1 and EHHADH) or (ACOX1 and HSD17B4 and ACAA1)
   Note: _1 round beta ox - in peroxisome, no fad, 1ste set of beta-ox is by acyl-coa oxidase (passes electrons directly to o2 -> h2o2) peroxisomal (very long chain FA) c22:4,n-6 -> c20:4, n-6 - final '6' in abbreviation indicates omega6 FA 4 step FAO lumped for 2 rounds  also includes EC 1.1.1.35, 1.1.1.211, 1.3.3.6, 4.2.1.17, 4.2.1.74 NJ

448. Palmitoyl Coenzyme A:L-Carnitine O-Palmitoyltransferase (r0443), EC 2.3.1.21
   Arachidonoyl Coenzyme A + L-Carnitine → Coenzyme A + C20:4 Carnitine  (peroxisome)
   Genes: CPT1A and CPT2
   Evidence: PMID 1735445, 1988962, 2355017, 6361812, 7892212

449. Acyl Coenzyme A Oxidase (RE2985X), EC 1.3.3.6
   Oxygen + Arachidonoyl Coenzyme A → Hydrogen Peroxide + 2-Trans-Cis,Cis,Cis,Cis-4,8,11,14-Eicosapentaenoyl Coenzyme A  (peroxisome)
   Genes: ACOX3 or ACOX2 or ACOX1
   Evidence: PMID 10407780, 7775433

450. 2,4-Dienoyl Coenzyme A Reductase (NADPH) (RE2996X), EC 1.3.1.34
   Proton + Nicotinamide Adenine Dinucleotide Phosphate - Reduced + 2-Trans-Cis,Cis,Cis,Cis-4,8,11,14-Eicosapentaenoyl Coenzyme A ⇌ Nicotinamide Adenine Dinucleotide Phosphate + Trans-3-Cis-8,11,14-Eicosatetraenoyl Coenzyme A  (peroxisome)
   Genes: DECR2
   Evidence: PMID 10407780, 7775433

451. Dodecenoyl Coenzyme A Isomerase (RE3002X), EC 5.3.3.8
   Trans-2-Cis,Cis,Cis-8,11,14-Eicosatetraenoyl Coenzyme A ⇌ Trans-3-Cis-8,11,14-Eicosatetraenoyl Coenzyme A  (peroxisome)
   Genes: ECI2 or EHHADH
   Evidence: PMID 10407780, 7775433

452. Beta Oxidation of Long Chain Fatty Acid (FAOXC183806x), EC 4.2.1.74
   5 Nicotinamide Adenine Dinucleotide + 5 Coenzyme A + 2 Oxygen + 5 Water + Gamma-Linolenoyl Coenzyme A → 5 Proton + 5 Nicotinamide Adenine Dinucleotide - Reduced + 5 Acetyl Coenzyme A + Octanoyl Coenzyme A (N-C8:0 Coenzyme A) + 2 Hydrogen Peroxide  (peroxisome)
   Genes: (HSD17B4 and ACAA1 and ACOX1) or (ACAA1 and ACOX1 and EHHADH) or (ACOX1 and HSD17B4 and ACAA1) or (ACOX1 and ACAA1 and EHHADH)
   Note: _5 rounds of beta ox, 3 degrees loss of saturation -> only 2 fad oxidized to fadh2 - in peroxisome, no fad, 1ste set of beta-ox is by acyl-coa oxidase (passes electrons directly to o2 -> h2o2) peroxisomal (very long chain FA) c18:3,n-6 -> c8:0, 4 step FAO lumped for 2 rounds  also includes EC 1.1.1.35, 1.1.1.211, 1.3.3.6, 4.2.1.17, 4.2.1.74 NJ

453. Octanoyl Coenzyme A:L-Carnitine O-Octanoyltransferase (r0637), EC 2.3.1.137
   Octanoyl Coenzyme A (N-C8:0 Coenzyme A) + L-Carnitine → Coenzyme A + Octanoyl Carnitine  (peroxisome)
   Genes: CROT
   Evidence: PMID 1735445, 1988962, 2355017, 6361812, 7892212

454. Fatty Acid Beta Oxidation (C8->C6), Peroxisomal (FAOXC8C6x)
   Nicotinamide Adenine Dinucleotide + Coenzyme A + Octanoyl Coenzyme A (N-C8:0 Coenzyme A) + Oxygen + Water → Proton + Nicotinamide Adenine Dinucleotide - Reduced + Acetyl Coenzyme A + Hydrogen Peroxide + Hexanoyl Coenzyme A (N-C6:0Coenzyme A)  (peroxisome)
   Genes: ACOX1 and EHHADH and HSD17B4 and ACAA1
   Evidence: PMID 11411544

455. Fatty Acid Beta Oxidation (C6->C4), Peroxisomal (FAOXC6C4x)
   Nicotinamide Adenine Dinucleotide + Coenzyme A + Oxygen + Water + Hexanoyl Coenzyme A (N-C6:0Coenzyme A) → Proton + Nicotinamide Adenine Dinucleotide - Reduced + Acetyl Coenzyme A + Hydrogen Peroxide + Butanoyl Coenzyme A  (peroxisome)
   Genes: ACOX1 and EHHADH and HSD17B4 and ACAA1
   Evidence: PMID 11356164

456. Acyl Coenzyme A Oxidase (HMR_3102), EC 1.3.3.6
   Oxygen + Butanoyl Coenzyme A → Hydrogen Peroxide + Crotonoyl Coenzyme A  (peroxisome)
   Genes: ACOX3 or ACOX1
   Evidence: PMID 13295225, 3597357

457. Acylcoa Hydrolase, Peroxisome (HXCOAx)
   Water + Hexanoyl Coenzyme A (N-C6:0Coenzyme A) ⇌ Proton + Coenzyme A + Hexanoate (N-C6:0)  (peroxisome)

458. Acyl Coenzyme A Oxidase (HMR_3098), EC 1.3.3.6
   Oxygen + Hexanoyl Coenzyme A (N-C6:0Coenzyme A) → Hydrogen Peroxide + Trans-Hex-2-Enoyl Coenzyme A  (peroxisome)
   Genes: ACOX3 or ACOX1
   Evidence: PMID 13295225, 3597357

459. Fatty Acid Beta Oxidation (C6:1->C4:0), Peroxisomal (FAOXC61C4x)
   Nicotinamide Adenine Dinucleotide + Coenzyme A + Water + Trans-Hex-2-Enoyl Coenzyme A → Proton + Nicotinamide Adenine Dinucleotide - Reduced + Acetyl Coenzyme A + Butanoyl Coenzyme A  (peroxisome)
   Genes: EHHADH and HSD17B4 and ACAA1
   Evidence: PMID 20064629
   Note: peroxisomal beta oxidation reaction.the butyryl coA is then transported to mitochondria, where it is further oxidized.

460. Enoyl Coenzyme A Hydratase (HMR_3099), EC 4.2.1.17
   Water + Trans-Hex-2-Enoyl Coenzyme A → 3S-Hydroxy-Hexanoyl Coenzyme A  (peroxisome)
   Genes: EHHADH
   Evidence: PMID 8012501, 8188243

461. 3-Hydroxyacyl Coenzyme A Dehydrogenase (HMR_3100), EC 1.1.1.35, 1.1.1.211
   Nicotinamide Adenine Dinucleotide + 3S-Hydroxy-Hexanoyl Coenzyme A → Proton + Nicotinamide Adenine Dinucleotide - Reduced + 3-Oxo-Hexanoyl Coenzyme A  (peroxisome)
   Genes: EHHADH or HSD17B4
   Evidence: PMID 10231530, 10329704, 1550553, 1651711, 7150615, 8188243, 8687463, 9553139

462. Acetyl Coenzyme A C-Acyltransferase (HMR_3101), EC 2.3.1.16
   Coenzyme A + 3-Oxo-Hexanoyl Coenzyme A → Acetyl Coenzyme A + Butanoyl Coenzyme A  (peroxisome)
   Genes: ACAA1 or MYO5B
   Evidence: PMID 10806397, 1121274, 1679347, 1735445, 1979337, 2048733, 3194209, 6378901, 8241273, 1550553

463. Acyl Coenzyme A Oxidase (HMR_3094), EC 1.3.3.6
   Octanoyl Coenzyme A (N-C8:0 Coenzyme A) + Oxygen → Hydrogen Peroxide + (2E)-Octenoyl Coenzyme A  (peroxisome)
   Genes: ACOX3 or ACOX1
   Evidence: PMID 13295225, 3597357

464. Enoyl Coenzyme A Hydratase (HMR_3095), EC 4.2.1.17
   Water + (2E)-Octenoyl Coenzyme A → 3S-Hydroxy-Octanoyl Coenzyme A  (peroxisome)
   Genes: EHHADH
   Evidence: PMID 8012501, 8188243, 13295248

465. 3-Hydroxyacyl Coenzyme A Dehydrogenase (HMR_3096), EC 1.1.1.35, 1.1.1.211
   Nicotinamide Adenine Dinucleotide + 3S-Hydroxy-Octanoyl Coenzyme A → Proton + Nicotinamide Adenine Dinucleotide - Reduced + 3-Oxo-Octanoyl Coenzyme A  (peroxisome)
   Genes: EHHADH or HSD17B4
   Evidence: PMID 10231530, 10329704, 1550553, 1651711, 7150615, 8188243, 8687463, 9553139

466. Acetyl Coenzyme A C-Acyltransferase (HMR_3097), EC 2.3.1.16
   Coenzyme A + 3-Oxo-Octanoyl Coenzyme A → Acetyl Coenzyme A + Hexanoyl Coenzyme A (N-C6:0Coenzyme A)  (peroxisome)
   Genes: ACAA1 or MYO5B
   Evidence: PMID 1121274, 1679347, 3194209, 6378901, 8241273, 1550553

467. Acyl Coenzyme A Oxidase (RE2997X), EC 1.3.3.6
   Oxygen + Gamma-Linolenoyl Coenzyme A → Hydrogen Peroxide + 2E,6Z,9Z,12Z-Octadecatetraenoyl Coenzyme A  (peroxisome)
   Genes: ACOX3 or ACOX2 or ACOX1
   Evidence: PMID 10407780, 7775433

468. Enoyl Coenzyme A Hydratase (RE2990X), EC 4.2.1.17
   Water + 2E,6Z,9Z,12Z-Octadecatetraenoyl Coenzyme A ⇌ 3(S)-Hydroxy-6Z,9Z,12Z-Octadecatrienoyl Coenzyme A  (peroxisome)
   Genes: EHHADH
   Evidence: PMID 10407780, 7775433

469. 3-Hydroxyacyl Coenzyme A Dehydrogenase (RE2991X), EC 1.1.1.35
   Nicotinamide Adenine Dinucleotide + 3(S)-Hydroxy-6Z,9Z,12Z-Octadecatrienoyl Coenzyme A ⇌ Proton + Nicotinamide Adenine Dinucleotide - Reduced + 3-Oxo-6Z,9Z,12Z-Octadecatrienoyl Coenzyme A  (peroxisome)
   Genes: HSD17B4 or EHHADH
   Evidence: PMID 10407780, 7775433

470. RE1519X, EC 1.3.99.13
   Flavin Adenine Dinucleotide Oxidized + 4-Decenoyl Coenzyme A ⇌ Flavin Adenine Dinucleotide Reduced + 2,4-Decadienoyl Coenzyme A  (peroxisome)
   Genes: ACOX1 or ACOX3
   Evidence: PMID 10407780, 11356167, 8973539

471. Fatty Acid Beta Oxidation (C10:2->C10:1), Peroxisomal (FAOXC102C101x)
   Proton + Nicotinamide Adenine Dinucleotide Phosphate - Reduced + 2,4-Decadienoyl Coenzyme A → Nicotinamide Adenine Dinucleotide Phosphate + 3-Decenoyl Coenzyme A  (peroxisome)
   Genes: DECR2
   Evidence: PMID 11514237
   Note: 2,4-dienoyl coA reductase

472. Isomerization (C10:1), Peroxisomal (FAOXC101x)
   3-Decenoyl Coenzyme A → Trans-Dec-2-Enoyl Coenzyme A  (peroxisome)
   Genes: EHHADH or ECI2
   Evidence: PMID 2303409, 10419495
   Note: delta3-cis->delta 2-trans isomerase

473. (S)-Hydroxydecanoyl Coenzyme A Hydro-Lyase (r0729), EC 4.2.1.17
   Water + Trans-Dec-2-Enoyl Coenzyme A → (S)-3-Hydroxydecanoyl Coenzyme A  (peroxisome)
   Genes: HADHA and EHHADH and ECHS1
   Evidence: PMID 8012501, 8188243

474. (S)-Hydroxydecanoyl Coenzyme A:NAD+ Oxidoreductase (r0727), EC 1.1.1.35
   Nicotinamide Adenine Dinucleotide + (S)-3-Hydroxydecanoyl Coenzyme A → Proton + Nicotinamide Adenine Dinucleotide - Reduced + 3-Oxodecanoyl Coenzyme A  (peroxisome)
   Genes: HADHA and EHHADH and HADH
   Evidence: PMID 10231530, 10329704, 1550553, 1651711, 7150615, 8188243, 8687463, 9553139

475. Acetyl Coenzyme A C-Acetyltransferase (Octanoyl Coenzyme A), Peroxisomal (ACACT4p), EC 2.3.1.16
   Coenzyme A + 3-Oxodecanoyl Coenzyme A → Acetyl Coenzyme A + Octanoyl Coenzyme A (N-C8:0 Coenzyme A)  (peroxisome)
   Genes: ACAA1
   Evidence: PMID 1679347